GENs ameliorating DSS-induced colitis in mice via inhibiting TLR4/MyD88/NFKB pathway and regulating intestinal flora [32]
Cell-derived biomimetic drug delivery system for inflammatory bowel disease therapy. Wenjing Yang, et al. Mater Today Bio. 2024 Dec;29(NA). PMC11600033, F11

Schematic diagram of GENs ameliorating DSS-induced colitis in mice via inhibiting TLR4/MyD88/NF-κB pathway and regulating intestinal flora [32]. Copyright 2023, Royal Society of Chemistry

Automatic matches of the figure's words to Homo sapiens gene names (unchecked): NR0B1, MPZ, PMP22, NFKB1, TLR4, MYD88, IL1A, IL1B, IL6, IL17A, TNF
